Activation of LTK by ALKAL1 and ALKAL2 cytokines (Human)
Organism: Homo sapiens
Type: Gene Ontology causal activity model
Gene products: ALKAL1, ALKAL2, LTK

Activities:
1. cytokine activity, enabled by ALKAL1 [direct assay: PMID 34646012, PMID 34819673]
   input: LTK [PMID 34646012, PMID 34819673]
   occurs in: extracellular region [PMID 34646012]
   part of: cell surface receptor protein tyrosine kinase signaling pathway [PMID 34646012, PMID 34819673]
   directly positively regulates (+) step 3 (LTK transmembrane receptor protein tyrosine kinase activity) [direct assay: PMID 34646012]

2. cytokine activity, enabled by ALKAL2 [direct assay: PMID 30061385, PMID 34646012, PMID 34819673]
   input: LTK [PMID 30061385, PMID 34646012, PMID 34819673]
   occurs in: extracellular region [PMID 30061385]
   part of: cell surface receptor protein tyrosine kinase signaling pathway [PMID 34646012, PMID 34819673]
   directly positively regulates (+) step 3 (LTK transmembrane receptor protein tyrosine kinase activity) [direct assay: PMID 34646012]

3. transmembrane receptor protein tyrosine kinase activity, enabled by LTK [direct assay: PMID 30061385]
   occurs in: plasma membrane [PMID 34646012]
   part of: cell surface receptor protein tyrosine kinase signaling pathway [PMID 30061385]